In Silico Characterization and Gene Expression Analysis of Toll Signaling Pathway-Related Genes in Diaphorina citri
In Silico Characterization and Gene Expression Analysis of Toll Signaling Pathway-Related Genes in Diaphorina citri. Mahnaz Rashidi, et al. Insects. 2022 Sep;13(9):783. PMC9500897, F9

A schematic representation of Toll signaling system in D. citri. The model highlights the Toll signaling pathway as it functions during the immune response. The pattern recognition receptors recognize pathogens and activate a serin protease cascade and cause a binding of Speatzle to Toll. Toll binds to Myd88 through TIR domains and induces Myd88 to bind to Tube and Pelle through their death domains and make a triangle. The bindings lead to the recruitment of two proteins, the adaptor Tube and kinases Pelle. This results in the proteolytic degradation of the inhibitor kB (IkB) protein Cactus and activation of the NF-kB proteins Dif and Dorsal (same protein in D. citri). The activated Dorsal/Dif is translocated to the nucleus and induces the transcription and production of antimicrobial peptides (AMP).

Text mining of the figure suggests these Homo sapiens genes: TUBE1, IRAK1, TNF, APRT, MFAP1, ERVK-8, ERVK-10, ERVK-9, ERVK-21, ERVK-18, ERVK-25, ERVK-24, ERVK-19
